arsenate detoxification II (MetaCyc pathway; reactions matched in BKMS-react)

1. ATP + H2O + arsenite[side 1] = ADP + phosphate + arsenite[side 2]
   enzyme: arsenite-transporting ATPase (EC 7.3.2.7)
   note: natural substrates
   ids: MetaCyc 3.6.3.16-RXN; BRENDA BR22784
2. arsenate + reduced thioredoxin + H+ = arsenous acid + oxidized thioredoxin + H2O
   enzyme: arsenate reductase (thioredoxin) (EC 1.20.4.4) [Bacillus subtilis subsp. subtilis str. 168 arsC]
   note: natural substrates, generic
   ids: MetaCyc RXN-10737
Gene names in square brackets are Swiss-Prot proteins with that EC number.